Causal activity model. Organism: Homo sapiens.

1. 3'-tRNA processing endoribonuclease activity, enabled by ELAC2 [PMID 21593607]
   occurs in: mitochondrial matrix [PMID 21593607]
   part of: mitochondrial polycistronic RNA processing [PMID 21593607]
   provides input for step 3 (RPUSD4 rRNA pseudouridine synthase activity) [PMID 21593607]; step 2 (NGRN rRNA binding) [PMID 21593607]
2. rRNA binding, enabled by NGRN [PMID 27667664]
   input: URS000047A7F4_9606
   occurs in: mitochondrial matrix [PMID 27974379]
   part of: mitochondrial large ribosomal subunit assembly [PMID 27667664]
   is causally upstream of, positive effect (+) step 4 (MRM1 rRNA (guanosine-2'-O-ribose)-methyltransferase activity) [PMID 27667664]
3. rRNA pseudouridine synthase activity, enabled by RPUSD4 [GO_REF:0000116]
   input: URS000047A7F4_9606
   occurs in: mitochondrial matrix [PMID 23435261]
   part of: rRNA modification
   is causally upstream of, positive effect (+) step 4 (MRM1 rRNA (guanosine-2'-O-ribose)-methyltransferase activity) [GO_REF:0000116]
4. rRNA (guanosine-2'-O-ribose)-methyltransferase activity, enabled by MRM1 [PMID 35177605]
   input: URS000047A7F4_9606 [PMID 35177605]
   occurs in: mitochondrial matrix [PMID 35177605]
   part of: mitochondrial large ribosomal subunit assembly [PMID  35177605]
   is constitutively upstream of step 5 (DDX28 RNA helicase activity) [PMID 35177605]; step 17 (MRM3 rRNA (guanosine-2'-O-ribose)-methyltransferase activity) [PMID 35177605]
5. RNA helicase activity, enabled by DDX28 [PMID  41819091]
   input: URS000047A7F4_9606 [PMID  41819091]
   occurs in: mitochondrial matrix [PMID 25683708]
   part of: mitochondrial large ribosomal subunit assembly [PMID 25683715]
   is constitutively upstream of step 7 (MTERF4 protein-RNA adaptor activity) [GO_REF:0000002]
6. activity of RCC1L [GO_REF:0000015]
   occurs in: mitochondrial matrix [PMID 27974379]
   part of: mitochondrial large ribosomal subunit assembly [PMID 27667664]
   is causally upstream of, positive effect (+) step 9 (GTPBP10 rRNA binding) [PMID 32735630]
7. protein-RNA adaptor activity, enabled by MTERF4 [PMID 21531335]
   input: NSUN4 [PMID 21531335]; URS000047A7F4_9606 [PMID 21531335]
   occurs in: mitochondrial matrix [PMID 34800366]
   part of: mitochondrial large ribosomal subunit assembly [PMID 34135318]
   is constitutively upstream of step 9 (GTPBP10 rRNA binding) [PMID 21531335]; step 8 (NSUN4 activity) [PMID 21531335]
8. activity of NSUN4 [GO_REF:0000015]
   occurs in: mitochondrial matrix [PMID 39019044]
   part of: mitochondrial large ribosomal subunit assembly [PMID 34135319]
9. rRNA binding, enabled by GTPBP10 [PMID 38042949]
   input: URS000047A7F4_9606 [PMID 38042949]
   occurs in: mitochondrial matrix [PMID 30321378]
   part of: mitochondrial large ribosomal subunit assembly [PMID 30321378]
   is constitutively upstream of step 10 (MTG1 mitochondrial ribosomal large subunit rRNA binding) [PMID 30321378]
10. mitochondrial ribosomal large subunit rRNA binding, enabled by MTG1 [PMID 38042949]
   input: URS000047A7F4_9606 [PMID 38042949]
   occurs in: mitochondrial matrix [PMID 30085276]
   part of: mitochondrial large ribosomal subunit assembly [PMID 38042949]
   is constitutively upstream of step 11 (MRM2 rRNA (uridine-2'-O-ribose)-methyltransferase activity) [PMID 38042949]
11. rRNA (uridine-2'-O-ribose)-methyltransferase activity, enabled by MRM2 [PMID 35177605]
   input: URS000047A7F4_9606 [PMID 35177605]
   occurs in: mitochondrial matrix [PMID 35177605]
   part of: mitochondrial large ribosomal subunit assembly [PMID 38042949]
   is causally upstream of, positive effect (+) step 12 (TUFM GTPase activity) [PMID 35177605]
12. GTPase activity, enabled by TUFM [GO_REF:0000002]
   occurs in: mitochondrial matrix [PMID 22749352]
   part of: mitochondrial large ribosomal subunit assembly [PMID 34135318]
   is causally upstream of, positive effect (+) step 13 (MTG2 GTPase activity) [GO_REF:0000002]
13. GTPase activity, enabled by MTG2 [PMID 23396448]
   occurs in: mitochondrial matrix [PMID 32652011]
   part of: mitochondrial large ribosomal subunit assembly [PMID 38042949]
14. protein-macromolecule adaptor activity, enabled by MALSU1 [PMID 28892042]
   input: MIURF [PMID 28892042]; mitochondrial large ribosomal subunit [PMID 28892042]
   occurs in: mitochondrial matrix [PMID 22238375]
   part of: mitochondrial large ribosomal subunit assembly [PMID 34135318]
   is causally upstream of, positive effect (+) step 17 (MRM3 rRNA (guanosine-2'-O-ribose)-methyltransferase activity) [PMID 28892042]
   is constitutively upstream of step 15 (MIURF protein-macromolecule adaptor activity) [PMID 28892042]
15. protein-macromolecule adaptor activity, enabled by MIURF [PMID 28892042]
   input: MALSU1 [PMID 28892042]; NDUFAB1 [PMID 28892042]
   occurs in: mitochondrial matrix [PMID 29083303]
   part of: mitochondrial large ribosomal subunit assembly [PMID 34135318]
   is constitutively upstream of step 16 (NDUFAB1 structural molecule activity) [PMID 28892042]
16. structural molecule activity, enabled by NDUFAB1 [PMID 28634302]
   occurs in: mitochondrial matrix [GO_REF:0000024]
   part of: mitochondrial large ribosomal subunit assembly [PMID 38042949]
   is causally upstream of, positive effect (+) step 14 (MALSU1 protein-macromolecule adaptor activity) [PMID 28892042]
17. rRNA (guanosine-2'-O-ribose)-methyltransferase activity, enabled by MRM3 [PMID 35177605]
   occurs in: mitochondrial matrix [PMID 35177605]
   part of: mitochondrial large ribosomal subunit assembly [PMID 38042949]
   is constitutively upstream of step 7 (MTERF4 protein-RNA adaptor activity) [PMID 35177605]

Gene products: DDX28, ELAC2, GTPBP10, MALSU1, MIURF, MRM1, MRM2, MRM3, MTERF4, MTG1, MTG2, NDUFAB1, NGRN, NSUN4, RCC1L, RPUSD4, TUFM, URS000047A7F4_9606

Model: mitochondrial large ribosomal subunit assembly (Human)
General: Modelled ACP module binding as first step, as it joins and stops the monosome forming. Leaves at end. Very difficult to put a temporal stamp on this, so went for the point at which it joins,